Organism: Homo sapiens

Steps in order:

(1) Prorenin Bound to Renin Receptor Hydrolyzes Angiotensinogen to Yield Angiotensin I
The binding of prorenin to the (pro)renin receptor activates the protease activity of prorenin, which can then hydrolyze angiotensinogen to yield angiotensin-(1-10) (angiotensin I) (Nguyen et al. 2002). Prorenin is inactive when not bound to the (pro)renin receptor. Aliskiren, a drug used clinically to treat hypertension, inhibits the cleavage of angiotensinogen by renin (Gossas et al. 2011, Wood et al. 2003, reviewed in Gerc et al. 2009).
Reaction: AGT + H2O → AGT(25-34)
Takes place in: extracellular region
Enzyme or catalyst: Prorenin-Prorenin Receptor [plasma membrane], aspartic-type endopeptidase activity (active unit: REN(24-406)) (EC 3.4.23.-)
Inhibited by: aliskiren
Where:
  Prorenin-Prorenin Receptor = complex of ATP6AP2, REN(24-406)
  aliskiren = aliskiren [Guide to Pharmacology:4812]
Evidence (PubMed): 22193701, 12927775, 12045255
Follows, from another pathway: Expression of AGT
Next: step 11, step 5, step 7, step 4, step 19, step 6, step 17, step 10

(2) Renin Bound to Renin Receptor Hydrolyzes Angiotensinogen to Yield Angiotensin I
Renin bound to the (pro)renin receptor (ATP6AP2) hydrolyzes angiotensinogen to yield angiotensin-(1-10) (angiotensin I) (Nguyen et al. 2002). Binding to the (pro)renin receptor increases the catalytic efficiency of renin 4-fold (Nguyen et al. 2002). Aliskiren, a drug used clinically to treat hypertension, inhibits cleavage of angiotensinogen by renin (Gossas et al. 2011, Wood et al. 2003, reviewed in Gerc et al. 2009).
Reaction: AGT + H2O → AGT(25-34)
Takes place in: extracellular region
Enzyme or catalyst: Renin:Prorenin Receptor [plasma membrane], aspartic-type endopeptidase activity (active unit: REN) (EC 3.4.23.-)
Positive regulators: Renin:Prorenin Receptor [plasma membrane]
Inhibited by: aliskiren
Where:
  Renin:Prorenin Receptor = complex of ATP6AP2, Renin
  Renin = any of REN, CTSD(65-412)
Evidence (PubMed): 22193701, 12927775, 12045255
Follows, from another pathway: Expression of AGT
Next: step 11, step 5, step 7, step 4, step 19, step 6, step 17, step 10

(3) Renin Hydrolyzes Angiotensinogen to Yield Angiotensin I
Renin in the bloodstream hydrolyzes angiotensinogen to yield angiotensin-(1-10) (angiotensin I). Renin is produced in the juxtaglomerular cells of the kidney in response to reduced blood pressure. Aliskiren, a drug used clinically to treat hypertension, inhibits this reaction (Gossas et al. 2011, Wood et al. 2003, reviewed in Gerc et al. 2009).
Reaction: AGT + H2O → AGT(25-34)
Takes place in: extracellular region
Enzyme or catalyst: Renin, aspartic-type endopeptidase activity (EC 3.4.23.-)
Inhibited by: aliskiren
Evidence (PubMed): 22193701, 4289389, 4360430, 12927775, 4330891, 12045255, 20380117, 4322712
Follows, from another pathway: Expression of AGT
Next: step 11, step 5, step 7, step 4, step 19, step 6, step 17, step 10

(4) Angiotensin-converting Enzyme Hydrolyzes Angiotensin I to Yield Angiotensin II
Angiotensin-converting enzyme (ACE) hydrolyzes angiotensin-(1-10) (angiotensin I) to yield angiotensin-(1-8) (angiotensin II) (Ehlers and Kirsch 1988). ACE is found at the plasma membrane of endothelial cells. This reaction is inhibited by drugs used to treat hypertension (angiotensin converting enzyme inhibitors, ACEI) including captopril (Gronhagen-Riska and Fyhrquist 1980, Stewart et al. 1981, Ehlers et al. 1986, Hayakari et al. 1989, Wei et al. 1991, Baudin and Beneteau-Burnat 1999), enalaprilat (metablized from the prodrug enalapril, Wei et al. 1991, Baudin and Beneteau-Burnat 1999), lisinopril ( Ehlers et al. 1991, Natesh et al. 2003), and ramiprilat (metabolized from the prodrug ramipril, Baudin and Beneteau-Burnat 1999).
Reaction: H2O + AGT(25-34) → AGT(25-32)
Takes place in: extracellular region
Enzyme or catalyst: ACE(30-1306):Zn2+ [plasma membrane], metallodipeptidase activity
Positive regulators: Cl-
Where:
  ACE(30-1306):Zn2+ = complex of ACE(30-1306), Zn2+
Evidence (PubMed): 12540854, 2846041, 6270633, 1851160, 3017438, 1668266, 10536878, 2558510, 1848554, 6269175
Next: step 13, step 12, step 15
Leads on, in another pathway, to: AGT(25-32) binds to AGTR2; AGT(25-31) binds MAS1; AGT(25-32) binds to AGTR1

(5) Cathepsin Z (Cathepsin X) Hydrolyzes Angiotensin I to Yield Angiotensin II
Cathepsin Z (cathepsin X) hydrolyzes angiotensin-(1-10) (angiotensin I) to yield angiotensin-(1-8) (angiotensin II) (Nagler et al. 2010).
Reaction: H2O + AGT(25-34) → AGT(25-32)
Takes place in: extracellular region
Enzyme or catalyst: CTSZ [plasma membrane], cysteine-type peptidase activity (EC 3.4)
Evidence (PubMed): 19800993
Next: step 13, step 12, step 15

(6) Chymase Hydrolyzes Angiotensin I to Yield Angiotensin II
Chymase hydrolyzes angiotensin-(1-10) (angiotensin) to yield angiotensin-(1-8) (angiotensin II) at a higher rate than does angiotensin-converting enzyme (Reilly et al. 1982, Urata et al. 1990, Caughey et al. 2000, Richard et al. 2001).
Reaction: H2O + AGT(25-34) → AGT(25-32)
Takes place in: extracellular region
Enzyme or catalyst: CMA1, serine-type peptidase activity
Evidence (PubMed): 10899625, 2266130, 11502696, 6807977
Next: step 13, step 12, step 15

(7) ACE2(18-805):Zn2+ Hydrolyzes Angiotensin I to Yield Angiotensin-(1-9)
Angiotensin-converting enzyme 2 (ACE2) hydrolyzes angiotensin-(1-10) (angiotensin I) to yield angiotensin-(1-9) (Donoghue et al. 2000, Tipnis et al. 2000, Vickers et al. 2002, Rice t al. 2004). The activity of ACE2 on angiotensin I is weak (Rice et al. 2004), being 400-fold lower than the activity of ACE2 on angiotensin II (Vickers et al. 2002).
Reaction: H2O + AGT(25-34) → AGT(25-33)
Takes place in: extracellular region
Enzyme or catalyst: ACE2(18-805):Zn2+ dimer [plasma membrane], metallocarboxypeptidase activity (EC 3.4.17.-)
Where:
  ACE2(18-805):Zn2+ dimer = complex of 2 ACE2(18-805):Zn2+
  ACE2(18-805):Zn2+ = complex of ACE2(18-805), Zn2+
Evidence (PubMed): 15283675, 11815627, 10969042, 10924499
Next: step 8, step 9
Leads on, in another pathway, to: AGT(25-31) binds MAS1

(8) Neprilysin hydrolyzes Angiotensin-(1-9) to Angiotensin-(1-7)
Neprilysin (MME aka neutral endopeptidase NEP) hydrolyzes angiotensin-(1-9) (AGT(34-42)) to yield angiotensin-(1-7) (Rice et al. 2004). The hydrolysis of angiotensin-(1-9) catalyzed by neprilysin is more efficient than that catalyzed by angiotensin-converting enzyme (ACE) (Rice et al. 2004). MME is the major enzyme involved in the metabolic inactivation of a number of bioactive signaling peptides including the enkephalins, substance P, endothelin, bradykinin, atrial natriuretic factor, and the incretin hormone glucagon-like peptide 1. MME requires zinc as cofactor (Oefner et al. 2004, Oefner et al. 2007).
Reaction: AGT(25-33) + H2O → AGT(25-31)
Takes place in: extracellular region
Enzyme or catalyst: MME:Zn2+ [plasma membrane], metallopeptidase activity
Where:
  MME:Zn2+ = complex of MME, Zn2+
Evidence (PubMed): 14747736, 15283675, 17704566
Next: step 18

(9) ACE:Zn2+ hydrolyzes AGT(25-33) (Angiotensin-(1-9)) to AGT(25-31) (Angiotensin-(1-7))
Angiotensin-converting enzyme (ACE) hydrolyzes angiotensin-(1-9) to yield angiotensin-(1-7) (Rice et al. 2004).
Reaction: AGT(25-33) + H2O → AGT(25-31)
Takes place in: extracellular region
Enzyme or catalyst: ACE(30-1306):Zn2+ [plasma membrane], metallodipeptidase activity
Evidence (PubMed): 15283675
Next: step 18
Leads on, in another pathway, to: AGT(25-31) binds MAS1

(10) Cathepsin G Hydrolyzes Angiotensin I to Yield Angiotensin II
Cathepsin G hydrolyzes angiotensin-(1-10) (angiotensin I) to yield angiotensin-(1-8) (angiotensin II) (Reilly et al. 1982, Owen and Campbell 1998, Raymond et al. 2010). Cathepsin bound to the plasma membrane of neutrophils has a higher activity than does soluble cathepsin G (Owen and Campbell 1998).
Reaction: H2O + AGT(25-34) → AGT(25-32)
Takes place in: extracellular region
Enzyme or catalyst: Cathepsin G [plasma membrane], serine-type endopeptidase activity (EC 3.4.21.-)
Where:
  Cathepsin G = any of CTSG, GZMH
Evidence (PubMed): 20889553, 9570564, 6807977
Next: step 13, step 12, step 15

(11) Secreted Angiotensin-converting Enzyme Hydrolyzes Angiotensin I to Yield Angiotensin II
Secreted angiotensin-converting enzyme (ACE) cleaves 2 amino acid residues from the C-terminus of angiotensin-(1-10) (angiotensin I) to yield angiotensin-(1-8) (angiotensin II) (Wei et al. 1991). This reaction is inhibited by drugs used to treat hypertension (angiotensin converting enzyme inhibitors, ACEI) including captopril (Gronhagen-Riska and Fyhrquist 1980, Stewart et al. 1981, Ehlers et al. 1986, Hayakari et al. 1989, Wei et al. 1991, Baudin and Beneteau-Burnat 1999), enalaprilat (metablized from the prodrug enalapril, Wei et al. 1991, Baudin and Beneteau-Burnat 1999), lisinopril ( Ehlers et al. 1991, Natesh et al. 2003), and ramiprilat (metabolized from the prodrug ramipril, Baudin and Beneteau-Burnat 1999). ACE is secreted ("shed") from membranes of endothelial cells by cleavage in the C-terminal region that removes the membrane anchor.
Reaction: H2O + AGT(25-34) → AGT(25-32)
Takes place in: extracellular region
Enzyme or catalyst: ACE(30-1232):Zn2+, metallodipeptidase activity
Positive regulators: Cl-
Inhibited by: ACEIs:ACE(30-1232)
Where:
  ACE(30-1232):Zn2+ = complex of ACE(30-1232), Zn2+
  ACEIs:ACE(30-1232) = complex of ACE(30-1232), ACEIs
  ACEIs = any of benazeprilat, captopril, cilazaprilat, enalaprilat (anhydrous), fosinoprilat, imidaprilat, lisinopril, perindoprilat, quinaprilat, ramiprilat, spiraprilat, trandolaprilat, zofenoprilat, delapril diacid, moexiprilat, temocaprilat
  benazeprilat = benazeprilat [Guide to Pharmacology:6375]
  captopril = captopril [Guide to Pharmacology:5158]
  cilazaprilat = cilazaprilat [Guide to Pharmacology:6461]
  enalaprilat (anhydrous) = enalaprilat [Guide to Pharmacology:6332]
  fosinoprilat = fosinoprilat [Guide to Pharmacology:6457]
  imidaprilat = imidaprilat [Guide to Pharmacology:6378]
  lisinopril = lisinopril [Guide to Pharmacology:6360]
  perindoprilat = perindoprilat [Guide to Pharmacology:6373]
  quinaprilat = quinaprilat [Guide to Pharmacology:6352]
  ramiprilat = ramiprilat [Guide to Pharmacology:6344]
  spiraprilat = spiraprilat [Guide to Pharmacology:6576]
  trandolaprilat = trandolaprilat [Guide to Pharmacology:6455]
  zofenoprilat = zofenoprilat [Guide to Pharmacology:6463]
  delapril diacid = Delapril diacid [PubChem Compound:5488746]
  moexiprilat = moexiprilat [Guide to Pharmacology:6572]
  temocaprilat = Temocaprilat [PubChem Compound:443151]
Evidence (PubMed): 12540854, 6270633, 1851160, 3017438, 10536878, 2558510, 1848554, 6269175
Next: step 13, step 12, step 15
Leads on, in another pathway, to: AGT(25-32) binds to AGTR2; AGT(25-32) binds to AGTR1

(12) ACE2(18-805):Zn2+ Hydrolyzes Angiotensin II to Yield Angiotensin-(1-7)
Angiotensin-converting enzyme 2 (ACE2) hydrolyzes angiotensin-(1-8) (angiotensin II) to yield angiotensin-(1-7) (Vickers et al. 2002, Rice et al. 2004). The activity of ACE2 on angiotensin-(1-8) is 400-fold higher than on angiotensin-(1-10) (Vickers et al. 2002).
Reaction: H2O + AGT(25-32) → AGT(25-31)
Takes place in: extracellular region
Enzyme or catalyst: ACE2(18-805):Zn2+ dimer [plasma membrane], metallocarboxypeptidase activity (EC 3.4.17.-)
Evidence (PubMed): 15283675, 11815627
Next: step 18
Leads on, in another pathway, to: AGT(25-31) binds MAS1

(13) ENPEP:zn2+ Hydrolyzes Angiotensin II to Yield Angiotensin III
Aminopeptidase A (APA, ENPEP) hydrolyzes the N-terminal amino acid of angiotensin-(1-8) (angiotensin II) to yield angiotensin-(2-8) (angiotensin III) (Goto et al. 2006). The catalysis is more specific and efficient in the presence of calcium ions (Goto et al. 2006).
Reaction: H2O + AGT(25-32) → AGT(26-32)
Takes place in: extracellular region
Enzyme or catalyst: ENPEP:Zn2+ dimer [plasma membrane], metallopeptidase activity
Where:
  ENPEP:Zn2+ dimer = complex of 2 ENPEP:Zn2+
  ENPEP:Zn2+ = complex of ENPEP, Zn2+
Evidence (PubMed): 16790432
Next: step 14

(14) ANPEP:Zn2+ Hydrolyzes Angiotensin III to Yield Angiotensin IV
Aminopeptidase N (APN, ANPEP, aminopeptidase M, alanyl aminopeptidase) hydrolyzes angiotensin-(2-8) (angiotensin III) to yield angiotensin-(3-8) (angiotensin IV) (inferred from the rabbit homolog).
Reaction: H2O + AGT(26-32) → AGT(27-32)
Takes place in: extracellular region
Enzyme or catalyst: ANPEP:Zn2+ dimer [plasma membrane], metallopeptidase activity
Where:
  ANPEP:Zn2+ dimer = complex of 2 ANPEP:Zn2+
  ANPEP:Zn2+ = complex of ANPEP, Zn2+

(15) AGT(25-32) is decarboxylated to yield 1-Ala-AGT(25-32) (des(Asp1)-(Ala1)-Ang II, Angiotensin A)
A decarboxylated derivative of AGT(25-32) (Angiotensin-(1-8)) designated Angiotensin A (Ang A) was discovered circulating in human blood (Jankowski et al. 2007). The N-terminal aspartate residue of AGT(25-32) is decarboxylated to yield an alanine residue, thus the sequence of Ang A is Ala-Arg-Val-Tyr-Ile-His-Pro-Phe. The enzyme that catalyzes the decarboxylation reaction is not yet identified.
The C-terminal phenylalanine residue of Ang A is cleaved by ACE2, yielding Alamandine, a ligand of MRGPRD (MrgD) which may act in the counter-regulatory (anti-hypertensive, anti-inflammatory) axis of the renin-angiotensin system (reviewed in Bader et al. 2024, Proença et al. 2024).
Reaction: AGT(25-32) + H+ → CO2 + Ang A
Takes place in: extracellular region
Evidence (PubMed): 17138938, 38577921, 38362781
Next: step 16

(16) ACE2:Zn2+ cleaves 1-Ala-AGT(25-32) to yield Alamandine (1-Ala-AGT(25-31)
ACE2 cleaves the C-terminal phenylalanine residue from 1-Ala-AGT(34-41) (Angiotensin A, amino acid sequence Ala-Arg-Val-Tyr-Ile-His-Pro-Phe) to yield Alamandine (1-Ala-AGT(34-40), amino acid sequence Ala-Arg-Val-Tyr-Ile-His-Pro) (Lautner et al. 2013). Alamandine binds the receptor MRGPRD (MrgD) and may form part of the counter-regulatory (anti-hypertensive, anti-inflammatory) axis of renin-angiotensin signaling (reviewed in Bader et al. 2024, Proença et al. 2024).
Reaction: Ang A → Alamandine + L-Phe
Takes place in: extracellular region
Enzyme or catalyst: ACE2(18-805):Zn2+ dimer [plasma membrane], metallocarboxypeptidase activity (EC 3.4.17.-)
Where:
  L-Phe = L-phenylalanine zwitterion
Evidence (PubMed): 23446738, 38577921, 38362781
Leads on, in another pathway, to: Alamandine binds MRGPRD (MrgD)

(17) Neprilysin hydrolyzes Angiotensin-(1-10) to Angiotensin-(1-7)
Neprilysin (MME aka neutral endopeptidase NEP) hydrolyzes angiotensin-(1-10) (AGT(34-43), angiotensin I) directly to angiotensin-(1-7) (Rice et al. 2004). MME is the major enzyme involved in the metabolic inactivation of a number of bioactive signaling peptides including the enkephalins, substance P, endothelin, bradykinin, atrial natriuretic factor, and the incretin hormone glucagon-like peptide 1. MME requires zinc as cofactor (Oefner et al. 2004, Oefner et al. 2007).
Reaction: H2O + AGT(25-34) → AGT(25-31)
Takes place in: extracellular region
Enzyme or catalyst: MME:Zn2+ [plasma membrane], metallopeptidase activity
Evidence (PubMed): 14747736, 15283675, 17704566
Next: step 18

(18) AGT(25-31) is decarboxylated to yield Alamandine
AGT(25-31) (Angiotensin (1-7) ) is decarboxylated by an unknown enzyme to yield Alamandine (Lautner et al. 2013). In the reaction, the N-terminal aspartate of AGT(25-31) is converted to an alanine residue, yielding Ala-Arg-Val-Tyr-Ile-His-Pro. Alamandine binds the receptor MRGPRD (MrgD) and shows vasodilatory effects. Alamandine may therefore be a part of the counter-regulatory (antihypertensive, anti-inflammatory) axis of the renin-angiotensin system (Lautner et al. 2013, reviewed in Bader et al. 2024, Proença et al. 2024).
Reaction: H+ + AGT(25-31) → CO2 + Alamandine
Takes place in: extracellular region
Evidence (PubMed): 23446738, 38577921, 38362781
Leads on, in another pathway, to: Alamandine binds MRGPRD (MrgD)

(19) Mast Cell Carboxypeptidase Hydrolyzes Angiotensin I to Yield Angiotensin-(1-9)
Mast cell carboxypeptidase (CPA3) hydrolyzes a single amino acid residue from the C-terminus of angiotensin-(1-10) (angiotensin I) to yield angiotensin-(1-9).
Reaction: H2O + AGT(25-34) → AGT(25-33)
Takes place in: extracellular region
Enzyme or catalyst: CPB1,2,3:Zn2+, metallocarboxypeptidase activity (EC 3.4.17.-)
Where:
  CPB1,2,3:Zn2+ = complex of Zn2+, Carboxypeptidase B
  Carboxypeptidase B = any of CPA3, CPB1, CPB2
Evidence (PubMed): 2443571, 2708524

(20) CES1 trimer hydrolyses ACEI pro-drugs to ACEIs
Mammalian carboxylesterases (CES) are a well conserved family that catalyse the hydrolysis of a vast array of endogenous and exogenous substrates including environmental toxins and drugs. CES-mediated hydrolysis plays an important role in the disposition of a number of widely prescribed therapeutic agents from a diverse range of drug classes including angiotensin-converting enzyme inhibitors (ACEIs). In humans, two carboxylesterases, CES1 and CES2, are important enzymes in drug metabolism (Brzezinski et al. 1994, Pindel et al. 1997). Both are expressed in liver but levels of CE1 are much higher than CE2. Most ACEI prodrugs (except captopril and lisinopril) are administered as esterified prodrugs which are probably susceptible to hydrolysis by CES1 trimer (Thomsen et al. 2014). The resultant active drugs (suffix 'prilat') can inhibit the conversion of angiotensin I to angiotensin II, thereby contributing to the antihypertensive effect of these drugs. Some CES1 genetic variants (eg. G143E) may impair ACEI activation, and consequently affect therapeutic outcomes of ACEI prodrugs (Wang et al. 2016).
Reaction: H2O + ACEI pro-drugs → hydrolysed ACEIs + H+ + Alcohol
Takes place in: endoplasmic reticulum lumen
Enzyme or catalyst: CES1 trimer, carboxylesterase activity (EC 3.1.1.1)
Where:
  ACEI pro-drugs = any of benazepril, cilazapril, enalapril, fosinopril, imidapril, perindopril, quinapril, ramipril, spirapril, trandolapril, zofenopril, moexipril, temocapril
  benazepril = benazepril [Guide to Pharmacology:6374]
  cilazapril = cilazapril [Guide to Pharmacology:6459]
  enalapril = enalapril [Guide to Pharmacology:6322]
  fosinopril = fosinopril [Guide to Pharmacology:6456]
  imidapril = imidapril [Guide to Pharmacology:6377]
  perindopril = perindopril [Guide to Pharmacology:6367]
  quinapril = quinapril [Guide to Pharmacology:6350]
  ramipril = ramipril [Guide to Pharmacology:6339]
  spirapril = spirapril [Guide to Pharmacology:6575]
  trandolapril = trandolapril [Guide to Pharmacology:6453]
  zofenopril = zofenopril [Guide to Pharmacology:6462]
  moexipril = moexipril [Guide to Pharmacology:6571]
  temocapril = Temocapril [PubChem Compound:443874]
  hydrolysed ACEIs = any of benazeprilat, cilazaprilat, enalaprilat, fosinoprilat, imidaprilat, perindoprilat, quinaprilat, ramiprilat, spiraprilat, trandolaprilat, zofenoprilat, moexiprilat, temocaprilat
  enalaprilat = enalaprilat [Guide to Pharmacology:6332]
  CES1 trimer = complex of 3 CES1
Evidence (PubMed): 26076923, 9169443, 7980644, 24141856
Next: step 21

(21) ACEIs translocate from ER lumen to extracellular region
To exert their biological effects on extracellular angiotensin, angiotensin-converting enzyme inhibitors (ACEIs) translocate to the extracellular region by an unknown mechanism (Johnston et al. 1986).
Reaction: hydrolysed ACEIs [endoplasmic reticulum lumen] → hydrolysed ACEIs [extracellular region]
Evidence (PubMed): 2422495
Next: step 22

(22) ACEIs bind ACE
Angiotensin-converting enzyme (ACE) is a central component of the renin–angiotensin-aldosterone system (RAAS), controlling blood pressure by regulating the fluid volume in the body. It converts the hormone angiotensin I (ATI) to the active vasoconstrictor angiotensin II (ATII). Therefore, ACE indirectly increases blood pressure by causing blood vessels to constrict. ACE inhibitors (ACEIs) block the conversion of ATI to ATII, thereby lowering arteriolar resistance and increasing venous capacity. The first ACEI, captopril, was developed from a peptide found in pit viper venom, used by the indiginous Brazilian tribes as an arrowhead poison (Patlak 2004). ACEIs decrease the production of ATII, which prevents aldosterone release from the adrenal cortex. This allows the kidney to excrete sodium ions along with obligate water, and retain potassium ions. This has the effect of decreasing blood volume, leading to decreased blood pressure (Kono et al. 1979, 1982). ACEIs are widely used as pharmaceutical drugs primarily for the treatment of hypertension (elevated blood pressure) and congestive heart failure (Abrams et al. 1984, Johnston et al. 1984, 1986).
ACEIs can be divided into three groups based on their molecular structure; sulfhydryl-containing agents (captopril, zofenopril), dicarboxylate-containing agents (includes enalapril, ramipril, quinapril, perindopril, lisinopril, benazepril, imidapril, trandolapril, cilizapril and spirapril) and the phosphonate-containing agent fosinopril. Captopril (Capoten), was the first ACE inhibitor developed in 1975 and gaining FDA approval in 1981 (Smith & Vane 2003). Unlike the majority of ACE inhibitors, captopril is not administered as a prodrug (the only other being lisinopril). It is used in the treatment of hypertension and some types of congestive heart failure (Hollenberg 1984, Turini et al. 1983). It is also used to improve survivability after myocardial infarction and to preserve kidney function in diabetic nephropathy. Zofenopril is administered as a prodrug and is metabolized in the liver to the active form zofenoprilat (Jiang et al. 2011, Tian et al. 2015). It is used in the treatment of hypertension and ischemic heart disorders (Nilsson 2007, Ambrosioni 2007).
Enalapril is a prodrug that is metabolized by the liver into the active form enalaprilat (Shioya et al. 1992). It is used to treat hypertension, diabetic nephropathy, and heart failure (Davies et al. 1984, Gomez et al. 1985). Ramipril is an ACE inhibitor (Bunning 1984) which is administered as a prodrug and metabolized by the liver to its active form ramiprilat (Vasmant & Bender 1989). It is used to treat mild to moderate hypertension and congestive heart failure (Frampton & Peters 1995). Quinapril is a second-generation ACE inhibitor, administered as a pro-drug which is converted to its active metabolite, quinaprilat in the liver (Cetnarowski-Cropp 1991). It inhibits plasma ACE activity in studies with healthy volunteers (Sedman & Posvar 1989). Quinapril is used in the treatment of patients with hypertension and congestive heart failure (Plosker & Sorkin 1994). Efficacy is comparable to other ACE inhibitors but with a lower incidence of adverse events or withdrawals than captopril or enalapril (Frank et al. 1990).
Perindopril is an ester prodrug that is metabolized in the liver to its active form perindoprilat. It is used to treat hypertension, heart failure and stable coronary artery disease (Chalmers & MacMahon 2003). Lisinopril was the third ACE inhibitor (after captopril and enalapril) to be approved for clinical use in the treatment of hypertension (Pool et al. 1987) and congestive heart failure (Giles 1989). Chemically, it is the lysine analogue of enalapril. Unlike other ACE inhibitors, it is not a prodrug and is excreted unchanged in the urine (Armayor & Lopez 1988, Noble & Murray 1988). Benazepril is administered as an ester prodrug and metabolized by the liver to its active form benazeprilat (Sioufi et al. 1988). It is used primarily in the treatment of hypertension, congestive heart failure, and heart attacks (Gengo & Brady 1991, Balfour & Goa 1991). Imidapril is an ACE inhibitor (Robinson et al. 2007), administered as a prodrug which is metabolized in the liver to the active form, imidaprilat (Hoogkamer et al. 1997). It is used in the treatment of mild to moderate essential hypertension (Palma-Gamiz et al. 2007) as well as preventing the onset of heart failure in patients after a myocardial infarction (Dolezal 2006).
Trandolapril is a prodrug that is metabolized in the liver to its active form trandolaprilat (Conen & Brunner 1993). Is an ACE inhibitor used to treat hypertension and congestive heart failure (Ducky & Brunner 1992, Diaz & Ducharme 2008). Cilazapril is a prodrug converted to the active drug cilazaprilat in the liver (Deget & Brogden 1991). It is used for the treatment of hypertension and congestive heart failure (Waterfall 1989, Szucs 1991). Cilazapril is branded as Dynorm, Inhibace and Vascace in various countries but is not available in the US. Spirapril is a prodrug metabolized to the active metabolite spiraprilat (Bellissant et al. 1997 ). It is used in the treatment of mild to moderate hypertension, administered once daily due to its long duration of action but with a narrow dose range ((Hayduk & Kraul 1999). Fosinopril is the only member of a phosphinic acid derivative which undergoes rapid hydrolysis mainly in the gastrointestinal mucosa and liver to the active form fosinoprilat (Cur et al. 2007). It is used for the treatment of hypertension and some types of chronic heart failure (Murdoch & McTavish 1992, Davis et al. 1997).
Reaction: ACE(30-1232) + ACEIs → ACEIs:ACE(30-1232)
Takes place in: extracellular region
Evidence (PubMed): 6301835, 1720384, 2483429, 1893642, 8480624, 10499560, 6303766, 17355163, 19337528, 7527326, 21377823, 1691402, 6097266, 1414922, 1712267, 2442550, 17094051, 17482898, 7774515, 2550647, 9269955, 15003987, 12724335, 2994984, 3243821, 24935917, 2068835, 2422495, 12953850, 17506591, 1372856, 18046976, 6199136, 6099737, 2853660, 1712710, 1322206, 9211084, 2539762, 2527528, 6323221, 17547476, 6328983, 383475, 9112065, 2839326

Members (17): ACE, ACE2, AGT, ANPEP, ATP6AP2, CES1, CMA1, CPA3, CPB1, CPB2, CTSD, CTSG, CTSZ, ENPEP, GZMH, MME, REN

Pathway: Metabolism of Angiotensinogen to Angiotensins
Reactome R-HSA-2022377; GO: angiotensin maturation (GO:0002003)

Part of: Peptide hormone metabolism

Angiotensinogen, a prohormone, is synthesized and secreted mainly by the liver but also from other tissues (reviewed in Fyhrquist and Saijonmaa 2008, Cat and Touyz 2011). Renin, an aspartyl protease specific for angiotensinogen, is secreted into the bloodstream by juxtaglomerular cells of the kidney in response to a drop in blood pressure. Renin cleaves angiotensinogen to yield a decapaptide, angiotensin I (angiotensin-1, angiotensin-(1-10)). Circulating renin can also bind the membrane-localized (pro)renin receptor (ATP6AP2) which increases its catalytic activity. After cleavage of angiotensinogen to angiotensin I by renin, two C-terminal amino acid residues of angiotensin I are removed by angiotensin-converting enzyme (ACE), located on the surface of endothelial cells, to yield angiotensin II (angiotensin-2, angiotensin-(1-8)), the active peptide that causes vasoconstriction, resorption of sodium and chloride, excretion of potassium, water retention, and aldosterone secretion.
More recently other, more tissue-localized pathways leading to angiotensin II and alternative derivatives of angiotensinogen have been identified (reviewed in Kramkowski et al. 2006, Kumar et al. 2007, Fyhrquist and Saijonmaa 2008, Becari et al. 2011). Chymase, cathepsin G, and cathepsin X (cathepsin Z) can each cleave angiotensin I to yield angiotensin II. Angiotensin-converting enzyme 2 (ACE2) cleaves 1 amino acid residue from angiotensin I (angiotensin-(1-10)) to yield angiotensin-(1-9), which can be cleaved by ACE to yield angiotensin-(1-7). ACE2 can also cleave angiotensin II to yield angiotensin-(1-7). Neprilysin can cleave either angiotensin-(1-9) or angiotensin I to yield angiotensin-(1-7). Angiotensin-(1-7) binds the MAS receptor (MAS1, MAS proto-oncogene) and, interestingly, produces effects opposite to those produced by angiotensin II.
Aminopeptidase A (APA, ENPEP) cleaves angiotensin II to yield angiotensin III (angiotensin-(2-8)), which is then cleaved by aminopeptidase N (APN, ANPEP) yielding angiotensin IV (angiotensin-(3-8)). Angiotensin IV binds the AT4 receptor (AT4R, IRAP, LNPEP, oxytocinase).
Inhibitors of renin (e.g. aliskiren) and ACE (e.g. lisinopril, ramipril) are currently used to treat hypertension (reviewed in Gerc et al. 2009, Verdecchia et al. 2010, Alreja and Joseph 2011).
Evidence (PubMed): 17229979, 22410251, 21956534, 20418269, 18793332, 21945916, 20380117, 21499495, 12676165, 17509892, 22389749